Organism: Cyclocybe aegerita AAE3_06595
Core enzymes: TC (Class1)

Genes, in cluster order
- agr2 (QGA30878.1; 389 aa, +): terpene synthase Agr2

References: PMID 32233445, doi:10.1021/acschembio.0c00155

The cluster makes viridiflorene (FunBGCs FBGC00453).